Pathway: purine nucleoside salvage
Organism: Anopheles gambiae (African malaria mosquito)

Class: Purine metabolism

Member: Purine nucleoside phosphorylase, gene pnp, UniProt A4Q998, EC 2.4.2.1
  inosine + phosphate = alpha-D-ribose 1-phosphate + hypoxanthine [RHEA:27646] PMID:17918964
  guanosine + phosphate = alpha-D-ribose 1-phosphate + guanine [RHEA:13233] PMID:17918964
  2'-deoxyguanosine + phosphate = 2-deoxy-alpha-D-ribose 1-phosphate + guanine [RHEA:27738] PMID:17918964
  2'-deoxyinosine + phosphate = 2-deoxy-alpha-D-ribose 1-phosphate + hypoxanthine [RHEA:27750] PMID:17918964
  Regulation: Inhibited by 5'-deaza-1'-aza-2c-deoxy-1'-(9-methylene) immucillin-H (DADMe-ImmH).
  Evidence for the pathway: experimental (PMID:17918964)
